HOMER2: pathway-derived functional interactions
Reactome functional interaction network. Organism: Homo sapiens.

HOMER2 is functionally linked, without direction, to [same complex, shared input] DLG2, DLG3, DLG4, DLGAP1, DLGAP2, DLGAP3, DLGAP4, GRM1, GRM5, NLGN1, NLGN2, NLGN3, NLGN4X, NLGN4Y, NRXN1, NRXN2, NRXN3, SHANK1, SHANK2, SHANK3.
HOMER2 is functionally linked, without direction, to [shared input] HOMER1, HOMER3.